# ubiquitin-conjugating enzyme E2 variant 3
KEGG ortholog K28518
Symbol: UEVLD

Functional classification:
* KEGG Orthology (KO) > Brite Hierarchies > Protein families: genetic information processing > Ubiquitin system
* Ubiquitin system > Ubiquitin ligases (E3) > Multi subunit type E3 > Multi subunit type E3 associated proteins

Genes in model organisms:
* Homo sapiens (human): UEVLD
* Mus musculus (house mouse): Uevld
* Rattus norvegicus (rat): Uevld
* Danio rerio (zebrafish): uevld

References:
* Kloor M et al. Identification and characterization of UEV3, a human cDNA with similarities to inactive E2 ubiquitin-conjugating enzymes. Biochim Biophys Acta 1579:219-24 (2002) PMID:12427560
